Curated chemical-gene interactions, Comparative Toxicogenomics Database
Organism: Mustela

Interactions in context:
- the compound inhibits the reaction [cyanopindolol binds to ADRB1 protein] (PMID 11815381)

Compound: Metoprolol (MeSH D008790)
